CPD-1062 (cpd22739) in ModelSEED biochemistry

formula C7H11NO9PR, charge -2; SMILES *C(=O)N[C@@H]1[C@@H](O)[C@H](O)[C@@H](COP(=O)([O-])[O-])O[C@H]1O

Synonyms: N-acyl-D-glucosamine 6-phosphate dianion; an N-acyl-D-glucosamine 6-phosphate

MetaCyc CPD-1062; ChEBI 57599

Consumed in:
- CPD-1062 <=> CPD-841 (rxn18980, EC 5.1.3.9)
- CPD-1062 <=> an N-acyl-D-mannosamine 6-phosphate (rxn49581)